A biochemical reaction

[Equation]
Acetylhydrazine + NADPH + H+ + Oxygen <=> Hepatotoxins + NADP+ + H2O

[Compounds]
  H2O (C00001, H2O)
  NADPH (C00005, C21H30N7O17P3)
  NADP+ (C00006, C21H29N7O17P3)
  Oxygen (C00007, O2)
  H+ (C00080, H)
  Acetylhydrazine (C07447, C2H6N2O)
  Hepatotoxins (C21758)

[Pathways]
  Drug metabolism - other enzymes (map00983)

The reaction described above: acetylhydrazine,NADPH:oxygen oxidoreductase
KEGG reaction R11904

[Enzymes]
  (EC 1.14.14.-)

[Orthologs]
  cytochrome P450 family 2 subfamily E1 (CYP2E1, K07415): human CYP2E1
